MNXR139916: nitrite reductase (cytochrome; ammonia-forming)

Reaction: nitrite + 8 H(+) + 6 a reduced c-type cytochrome = 6 an oxidized c-type cytochrome + NH4(+) + 2 H2O
Mass and charge balanced.
EC numbers: 1.7.2.2 (nitrite reductase (cytochrome; ammonia-forming))

The same reaction in each source database:
- MetaCyc 1.7.2.2-RXN: nitrite + 8 H+ + 6 a reduced c-type cytochrome => ammonium + 2 H2O + 6 an oxidized c-type cytochrome
